Organism: Pelobacter propionicus (strain DSM 2379 / NBRC 103807 / OttBd1)

Sub-pathway: (S)-dihydroorotate from bicarbonate
Step 2 of 3: Aspartate carbamoyltransferase catalytic subunit, gene pyrB (Ppro_2529), UniProt A1AS13, EC 2.1.3.2
  carbamoyl phosphate + L-aspartate = N-carbamoyl-L-aspartate + phosphate + H(+) [RHEA:20013]
  Function: Catalyzes the condensation of carbamoyl phosphate and aspartate to form carbamoyl aspartate and inorganic phosphate, the committed step in the de novo pyrimidine nucleotide biosynthesis pathway.
  Evidence for the pathway: by sequence model
Step 3 of 3: Dihydroorotase, gene pyrC (Ppro_2528), UniProt A1AS12, EC 3.5.2.3
  (S)-dihydroorotate + H2O = N-carbamoyl-L-aspartate + H(+) [RHEA:24296]
  Cofactors: Zn(2+)
  Evidence for the pathway: by sequence model

Sub-pathway: orotate from (S)-dihydroorotate (NAD(+) route)
Step 1 of 1: Dihydroorotate dehydrogenase B (NAD(+)), catalytic subunit, gene pyrD (Ppro_2629), UniProt A1ASB3, EC 1.3.1.14
  (S)-dihydroorotate + NAD(+) = orotate + NADH + H(+) [RHEA:13513]
  Cofactors: FMN
  Location: Cytoplasm
  Function: Catalyzes the conversion of dihydroorotate to orotate with NAD(+) as electron acceptor.

Sub-pathway: UMP from orotate
Step 2 of 2: Orotidine 5'-phosphate decarboxylase, gene pyrF (Ppro_1676), UniProt A1APM0, EC 4.1.1.23
  orotidine 5'-phosphate + H(+) = UMP + CO2 [RHEA:11596]
  Evidence for the pathway: by sequence model

Pathway: UMP biosynthesis via de novo pathway (pyrimidine metabolism) in Pelobacter propionicus (strain DSM 2379 / NBRC 103807 / OttBd1).
